A compound

Properties
Formula: C10H19N3O2
Exact mass: 213.1477
Mol weight: 213.28

Name of this compound: Guanadrel
KEGG compound C07035

Comment
Same as: D08029

Cross-references
CAS: 40580-59-4
PubChem: 9247
ChEBI: 5555
J-GLOBAL: J16.514J
